Pathway figure: GA biosynthesis and inactivation, highlighting the GA signal transduction pathway that enables GA homeostasis
Paper: The Current Status of Research on Gibberellin Biosynthesis. Peter Hedden. Plant Cell Physiol. 2020 Nov;61(11):1832-1849. PMC7758035, F5
Possible Homo sapiens genes, matched automatically to the figure's text: TPR, TF, ERF

Caption: Regulation of GA biosynthesis and inactivation, highlighting the GA signal transduction pathway that enables GA homeostasis. The figure summarizes the data for Arabidopsis. GA signaling promotes the degradation of the DELLA transcriptional regulator, which in association with the transcription factor GAF1 upregulates the expression of genes encoding GA20ox and GA3ox, as well as the GA receptor GID1. Some pathways for the regulation of GA metabolism in response to environmental signals are also indicated.
